Go 6976
Mus musculus, Comparative Toxicogenomics Database, MeSH C081021

Go 6976 results in decreased phosphorylation of protein:
- Akt1, Mapk1, Mapk3, Prkca (PMID 19393235)

Interactions in context:
- Go 6976 inhibits the reaction [[Tetradecanoylphorbol Acetate results in increased activity of PRKD1 protein] which affects the localization of HDAC5 protein] (PMID 19124542)
- Go 6976 results in decreased phosphorylation of and results in decreased activity of JAK2 protein (PMID 15746188)
- Go 6976 inhibits the reaction [Tetradecanoylphorbol Acetate results in increased phosphorylation of MAPK1 protein] (PMID 14511371)
- Go 6976 inhibits the reaction [Tetradecanoylphorbol Acetate results in increased phosphorylation of MAPK3 protein] (PMID 14511371)
- Go 6976 inhibits the reaction [Phenylephrine results in increased activity of MEF2C protein] (PMID 19124542)
- Go 6976 inhibits the reaction [Zinc results in increased expression of PLAT mRNA] (PMID 21615740)
- Go 6976 inhibits the reaction [Zinc results in increased expression of PLAT protein] (PMID 21615740)
- Go 6976 inhibits the reaction [Zinc results in increased expression of PLG mRNA] (PMID 21615740)
- Go 6976 inhibits the reaction [Zinc results in increased expression of PLG protein] (PMID 21615740)
- Go 6976 inhibits the reaction [Tretinoin results in increased expression of PSEN1 protein] (PMID 19476501)
- Go 6976 results in decreased phosphorylation of and results in decreased activity of STAT5A protein (PMID 15746188)
- Go 6976 inhibits the reaction [Lipopolysaccharides results in increased expression of TNF protein] (PMID 22102721)
- Go 6976 inhibits the reaction [1,25-dihydroxyvitamin D results in increased activity of VDR protein] (PMID 18829283)

Effects on cell and tissue processes:
- Go 6976 inhibits the reaction [Gentamicins results in increased cell death], in Organ of Corti, Cell Line (PMID 12566691)
